Organism: Streptococcus agalactiae serotype V (strain ATCC BAA-611 / 2603 V/R)

Member: Beta-ketoacyl-[acyl-carrier-protein] synthase III, gene fabH (SAG0344), UniProt P64113, EC 2.3.1.180
  malonyl-[ACP] + acetyl-CoA + H(+) = 3-oxobutanoyl-[ACP] + CO2 + CoA [RHEA:12080]
  Location: Cytoplasm
  Evidence for the pathway: by sequence model

Pathway: fatty acid biosynthesis (lipid metabolism) in Streptococcus agalactiae serotype V (strain ATCC BAA-611 / 2603 V/R).
